EC 2.7.13.3: histidine kinase (BRENDA) (part 9 of 16)

Protein in Staphylococcus aureus: strain ATCC 29213 [Mueller-Premru 2009]; saeS (Q840P7) [Schaefer 2009]; studied in [George Cisar 2009, Wang 2013b]; walK (Q2G2U4) (differs from strain NCTC8325 and contains a number of genetic polymorphisms) [Kim 2016]
Natural substrates and products in Staphylococcus aureus: ATP + protein L-histidine -> ADP + protein N-phospho-L-histidine [George Cisar 2009, Wang 2013b]
Substrates and products in Staphylococcus aureus: in vitro autokinase activity of recombinant truncated enzyme mutant AgrCTM5-6C in N,N-dimethyldodecylamine N-oxide proteoliposomes [Wang 2013b]
Cofactors in Staphylococcus aureus: ATP [George Cisar 2009, Wang 2013b]
Metals and ions in Staphylococcus aureus: Mg2+ (required) [Wang 2013b]
Activators (+) in Staphylococcus aureus: auto-inducible protein I (dose-dependent activation by autoinducing peptide) [George Cisar 2009]; DTT (required) [Wang 2013b]
Inhibitors (-) in Staphylococcus aureus: (4-[2-[4-(4-cyanobenzyl)-3-oxo-3,4-dihydro-2H-1,4-benzoxazin-2-yl]ethoxy]phenyl)methanaminium chloride [Mueller-Premru 2009]; 2-(4-[2-[4-(4-chlorobenzyl)-3-oxo-3,4-dihydro-2H-1,4-benzoxazin-2-yl]ethoxy]phenyl)ethanaminium chloride [Mueller-Premru 2009]; 2-(4-[2-[4-(4-cyanobenzyl)-3-oxo-3,4-dihydro-2H-1,4-benzoxazin-2-yl]ethoxy]phenyl)ethanaminium chloride [Mueller-Premru 2009]; YycH and YycI are two auxiliary membrane proteins that inhibit the activity of YycG HK in Bacillus subtilis. Both YycH and YycI are required to inhibit the dimerization of YycG [Kim 2016]
KM in Staphylococcus aureus: kinase activity of recombinant enzyme AgrCTM5-6C in N,N-dimethyldodecylamine N-oxide micelles or proteoliposomes [Wang 2013b]
Function in Staphylococcus aureus: physiological function (the AgrC receptor histidine kinase detects its autoinducing peptide ligand and generates an intracellular signal resulting in secretion of virulence factors) [George Cisar 2009]; physiological function (the integral membrane protein AgrC is a histidine kinase whose sensor domains interact with an autoinducing peptide, resulting in a series of downstream responses) [Wang 2013b]
Expression in Staphylococcus aureus: up-regulated (2.5fold enhanced transcription of SaeS after incubation with Perform and SDS) [Schaefer 2009]
Localisation in Staphylococcus aureus: membrane (an integral membrane protein, protein transmembrane topology in proteoliposomes is determined using membrane-impermeable and membrane-permeable thiol-reactive reagents, overview) [Wang 2013b]
Post-translational modification in Staphylococcus aureus: phosphoprotein (AgrC forms ligand-independent dimers that undergo trans-autophosphorylation upon interaction with autoinducing peptide) [George Cisar 2009]
Variants in Staphylococcus aureus: a point mutation in SaeS of strain Newman is responsible for increased expression of Eap upon exposure to sublethal Perform and SDS concentrations, leading to increased extracellular adherence protein-dependent cellular invasiveness [Schaefer 2009]; G394A/G396A (completely inactive) [George Cisar 2009]; L128C (site-directed mutagenesis) [Kim 2016]; cross-linking of the recombinant the SeMet-substituted YycG enzyme [Kim 2016]; N44C/G142C (site-directed mutagenesis, the monomeric band intensities of the double mutant are dramatically decreased) [Kim 2016]; N44C/G143C (site-directed mutagenesis, the monomeric band intensities of the double mutant are dramatically decreased) [Kim 2016]; N44C/R146C (site-directed mutagenesis, introducing cysteine substitution at Arg146 of YycG N44C mutant does not show any high molecular weight bands, but it shows only the dimeric band of YycG N44C) [Kim 2016]; S81C (site-directed mutagenesis) [Kim 2016]; construction of a truncated AgrCTM5-6C enzyme version, a hydrophobic polypeptide of 297 amino acids, that has two transmembrane helices connected by a small polar loop that is exposed to the periplasm [Wang 2013b]
Subunits in Staphylococcus aureus: dimer (AgrC forms ligand-independent dimers that undergo trans-autophosphorylation upon interaction with autoinducing peptide) [George Cisar 2009]; dimer (the extracellular domain of enzyme YycG exhibits two dimerization modes, dimerization configurations, cross-linking experiments, overview. Both YycH and YycI are required to inhibit the dimerization of YycG) [Kim 2016]; Both YycH and YycI are required to inhibit the dimerization of YycG. Genes yycH and yycI are members of the yyc operon. The actions of YycH and YycI on YycG likely occur at the transmembrane helices, in which an octameric complex was formed by an YycG homodimer flanked by YycH-YycI heterodimers [Kim 2016]; oligomer (intact YycG HK can form higher-order oligomers at the cell membrane via combinations of the H- and L-dimeric interacting surfaces) [Kim 2016]
pH optimum in Staphylococcus aureus: 7.4 (assay at) [Wang 2013b]
Temperature optimum in Staphylococcus aureus: 37 °C (assay at) [Wang 2013b]
Cloning in Staphylococcus aureus: gene yycG, recombinant expression of wild-type and mutant His-tagged enzymes in Escherichia coli strain BL21(DE3), the SeMet-substituted YycG is produced in Escherichia coli methionine auxotrophic strain B834(DE3) [Kim 2016]; gene agrC, recombinant overexpression of His-tagged and GFP-tagged truncated enzyme from pET-28a-AgrCTM5-6C or pET-28-AgrCTM5-6C-GFP vector in Escherichia coli strain C43(DE3) [Wang 2013b]
Purification in Staphylococcus aureus: recombinant wild-type and mutant His-tagged enzymes from Escherichia coli strain BL21(DE3) by ultracentrifugation, nickel affinity chromatography, and dialysis. His-tag removal by tobacco etch virus protease is followed by nickel affinity chromatography and gel filtration [Kim 2016]; recombinant His-tagged truncated enzyme from Escherichia coli strain C43(DE3) membranes by ultracentrifugation and affinity chromatography, followed by gel filtration [Wang 2013b]
Renaturation in Staphylococcus aureus: purified recombinant truncated enzyme proteins are reconstituted into liposomes by a detergent-mediated method, effect of different detergents on protein reconstitution efficiency, overview. The highest incorporation is found with N,N-dimethyldode-cylamine N-oxide resulting in a yield of 85%, liposomes are consisting of dioleoyl-phosphatidyl-choline : 1,2-dipalmitoyl-sn-glycero-3-phosphocholine : egg L-alpha-phosphatidic acid : cholesterol at molar ratios of 4:4:1:1, pH 7.4. Determination of the morphology and size of liposome, overview [Wang 2013b]
Names used in Staphylococcus aureus: SaeS [Schaefer 2009]; sensor histidine kinase [Schaefer 2009, Kim 2016]; AgrC [George Cisar 2009, Wang 2013b]; receptor histidine kinase [George Cisar 2009]; SAOUHSC_00021 [Kim 2016]; YycG [Kim 2016]

Protein in Caulobacter vibrioides: divL (Q9RQQ9) [Nierman 2001, Wu 1999]; histidine kinase DivJ; histidine kinase PleC [Ohta 2003]; studied in [Angelastro 2010, Buelow 2010]; lovK (Q9ABE3) [Purcell 2010]
Natural substrates and products in Caulobacter vibrioides: ATP + a protein -> ADP + a phosphoprotein (the tyrosine kinase DivL function in cell cycle and developmental regulation is mediated, at least in part, by the global response regulator CtrA, the enzyme is essential for cell viability and division) [Wu 1999]; ATP + protein L-histidine -> ADP + protein N-phospho-L-histidine (histidine kinases DivJ and PleC initiate signal transduction pathways that regulate an early cell division cycle step and the gain of motility later in the Caulobacter crescentus cell cycle) [Ohta 2003]; ATP + protein L-histidine -> ADP + protein N-phospho-L-histidine [Purcell 2010]
Substrates and products in Caulobacter vibrioides: CtrA + ATP -> ? [Nierman 2001]; protein + ATP -> ? (DivL protein is homologous to the ubiquitous bacterial histidine protein kinases, it differs from previously studied members of this protein kinase family in that it contains a tyrosine residue Tyr550 in the conserved H-box instead of a histidine residue, which is the expected site of autophosphorylation. DivL is autophosphorylated on Tyr-550 in vitro, and this tyrosine residue is essential for cell viability and regulation of the cell division cycle) [Wu 1999]; ATP + CpdR-L-histidine -> ADP + CpdR-N-phospho-L-histidine [Angelastro 2010]; ATP + CtrA-L-histidine -> ADP + CtrA-N-phospho-L-histidine [Angelastro 2010]; ATP + DivK -> ? (DivJ is the main kinase of DivK) [Buelow 2010]; measurement of the enzyme's ATPase activity [Purcell 2010]
Cofactors in Caulobacter vibrioides: ATP [Angelastro 2010, Purcell 2010]; FMN (bound to the LovK histidine kinase) [Purcell 2010]; no FAD [Purcell 2010]
Activators (+) in Caulobacter vibrioides: DivK (acts as a stimulator of both PleC and DivJ kinase activity) [Buelow 2010]
Inhibitors (-) in Caulobacter vibrioides: FixT [Buelow 2010]
Function in Caulobacter vibrioides: physiological function (CckA has a central role in establishing the cell cycle periodicity of CtrA activity by controlling both its phosphorylation and stability) [Angelastro 2010]; effect of the nonconserved flanking sequence on the signaling lifetime of LovK, the effects of structure outside the LOV core on its signaling lifetime do not combine in a simple, additive way. Kinetics of recovery from the adduct state depend not only on the buffer environment but also on the structural context in which the LOV domain is contained. Full-length LovK (residues 1-368) has a long recovery, with a half-life of 2 h, the isolated LOV core (residues 25-138) recovers more quickly, with a half-life of 37 min. LovK (25-163), which contains the LOV core and the nonconserved linker sequence at its C-terminus, has a recovery half-life of 28 min. A construct containing the LOV core and the nonconserved N-terminal flanking sequence, LovK(1-138), has a half-life of only 2 min, but this N-terminal region has not a general rate enhancement effect. LovK(1-163), a construct with fully intact N- and C-termini (but missing the kinase domain), is slower to recover than either LovK(25-138), LovK(1-138), or LovK(25-163) [Purcell 2010]
Post-translational modification in Caulobacter vibrioides: phosphoprotein (phosphorylation of CckA is required for function but is not important for polar localization) [Angelastro 2010]; phosphoprotein [Buelow 2010]
Variants in Caulobacter vibrioides: the disruption of a PAS-like motif in the sensor domain affects the stability of CckA accumulation at the poles accompanied by a partial loss in CckA function. Shortening of an extended linker between beta-sheets within the CckA catalysis-assisting ATP-binding domain leads to a dramatic cell-to-cell variability in CpdR levels and CtrA cell cycle periodicity [Angelastro 2010]; C70A (site-directed mutagenesis) [Purcell 2010]
Subunits in Caulobacter vibrioides: LovK trypsin peptide mapping [Purcell 2010]
pH optimum in Caulobacter vibrioides: 7.6 (assay at) [Purcell 2010]
Temperature optimum in Caulobacter vibrioides: 22 °C (assay at room temperature) [Purcell 2010]
Stability in Caulobacter vibrioides: photoexcitation destabilizes the LOV-HK linker sequence [Purcell 2010]
Cloning in Caulobacter vibrioides: expressed in Escherichia coli C41(DE3) cells [Angelastro 2010]; gene CC_0285, recombinant expression of His-tagged wild-type enzyme, enzyme fragments, and mutant C70A enzyme in Escherichia coli strain Rosetta(DE3)pLysS [Purcell 2010]
Purification in Caulobacter vibrioides: Talon metal affinity resin chromatography [Angelastro 2010]; recombinant His-tagged wild-type enzyme, enzyme fragments, and mutant C70A enzyme from Escherichia coli strain Rosetta(DE3)pLysS by nickel affinity chromatography, ultrafiltration, and gel filtration [Purcell 2010]
Names used in Caulobacter vibrioides: sensor protein divL [Nierman 2001, Wu 1999]; histidine kinase DivJ [Ohta 2003]; histidine kinase PleC [Ohta 2003]; CckA [Angelastro 2010]; DivJ [Buelow 2010]; PleC [Buelow 2010]; CC_0285 [Purcell 2010]; LovK [Purcell 2010]; sensor histidine kinase [Purcell 2010]

Protein in Bacillus anthracis: histidine kinase BA1351; histidine kinase BA1356; histidine kinase BA1478; histidine kinase BA2291; histidine kinase BA2636; histidine kinase BA2644; histidine kinase BA3702; histidine kinase BA4223; histidine kinase BA5029 [Brunsing 2005]; A0A2P0HDR3 (gene BA2291, the organism contains nine genes encoding putative sporulation histidine kinases) [Scaramozzino 2008]
Natural substrates and products in Bacillus anthracis: ATP + protein L-histidine -> ADP + protein N-phospho-L-histidine (histidine kinase BA1351) [Brunsing 2005]; ATP + protein L-histidine -> ADP + protein N-phospho-L-histidine (histidine kinase BA1356 is capable of inducing sporulation) [Brunsing 2005]; ATP + protein L-histidine -> ADP + protein N-phospho-L-histidine (histidine kinase BA1478) [Brunsing 2005]; ATP + protein L-histidine -> ADP + protein N-phospho-L-histidine (histidine kinase BA2291 acts as a phosphatase on the sporulation phosphorelay) [Brunsing 2005]; ATP + protein L-histidine -> ADP + protein N-phospho-L-histidine (histidine kinase BA2636) [Brunsing 2005]; ATP + protein L-histidine -> ADP + protein N-phospho-L-histidine (histidine kinase BA2644) [Brunsing 2005]; ATP + protein L-histidine -> ADP + protein N-phospho-L-histidine (histidine kinase BA3702) [Brunsing 2005]; ATP + protein L-histidine -> ADP + protein N-phospho-L-histidine (histidine kinase BA4223 is capable of inducing sporulation in Bacillus anthracis) [Brunsing 2005]; ATP + protein L-histidine -> ADP + protein N-phospho-L-histidine (histidine kinase BA5029) [Brunsing 2005]; GTP + protein-L-histidine <=> GDP + protein N-phospho-L-histidine (the enzyme is involved the transition between the vegetative cycle and sporulation, multiple sensor histidine kinases are induced to autophosphorylate in response to sporulation specific signals in the phosphorelay, the BA2291 protein may act as a phosphatase on the sporulation phosphorelay when present at elevated levels, overview) [Scaramozzino 2008]; GTP + Spo0F L-histidine <=> GDP + Spo0F N-phospho-L-histidine (a protein purified from Bacillus subtilis) [Scaramozzino 2008]; genes for orthologs of the sensor domain of the BA2291 kinase exist in virulence plasmids in this organism, and these proteins, when expressed, inhibit sporulation by converting BA2291 to an apparent phosphatase of the sporulation phosphorelay [Scaramozzino 2008]
Substrates and products in Bacillus anthracis: GTP + protein-L-histidine <=> GDP + protein N-phospho-L-histidine (BA2291 is absolutely specific for guanine nucleotides in both the forward and reverse reactions, nucleotide specificity of BA2291, overview) [Scaramozzino 2008]; BA2291 performs GTP-dependent autophosphorylation [Scaramozzino 2008]
Cofactors in Bacillus anthracis: GDP (this kinase is uniquely specific for GTP in the forward and GDP in the reverse reaction. The G1 motif of BA2291 is highly modified from ATP specific histidine kinases, binding structure, modeling, overview) [Scaramozzino 2008]; GTP (this kinase is uniquely specific for GTP in the forward and GDP in the reverse reaction. The G1 motif of BA2291 is highly modified from ATP specific histidine kinases, binding structure, modeling, overview) [Scaramozzino 2008]; no activity with ATP, TTP, or CTP in autophosphorylation [Scaramozzino 2008]
Activators (+) in Bacillus anthracis: the virulence plasmid-encoded sensor domains of BA2291 have a regulatory effect in vivo on the activity of full-length BA2291, by converting it from a normally functional sporulation kinase to an enzyme that inhibits sporulation, molecular mechanism [Scaramozzino 2008]
Inhibitors (-) in Bacillus anthracis: the virulence plasmid-encoded sensor domains of BA2291 have a regulatory effect in vivo on the activity of full-length BA2291, by converting it from a normally functional sporulation kinase to an enzyme that inhibits sporulation, molecular mechanism [Scaramozzino 2008]
Post-translational modification in Bacillus anthracis: phosphoprotein (BA2291 performs GTP-dependent autophosphorylation) [Scaramozzino 2008]
Variants in Bacillus anthracis: the BA2291 gene is capable of complementing Bacillus subtilis sporulation kinase-deficient mutants when present in the cell in single copy, and its deletion in Bacillus anthracis strongly reduces the ability of the organism to sporulate. BA2291 overexpression in Bacillus subtilis completely prevents sporulation, also in a wild type strain [Scaramozzino 2008]; S147L (a BA2291 mutant, which mimics the behavior of the overexpressed wild-type protein.The S147L mutation does not affect the interaction of the kinase with Spo0F or the rate of phosphoryl group transfer to it) [Scaramozzino 2008]
Subunits in Bacillus anthracis: dimer (2 * 44000, SDS-PAGE) [Scaramozzino 2008]
Molecular weight in Bacillus anthracis: 44000 Da (2 * 44000, SDS-PAGE) [Scaramozzino 2008]; 88000 Da (about, gel filtration) [Scaramozzino 2008]
Cloning in Bacillus anthracis: expression in Bacillus subtilis [Brunsing 2005]; gene BA2291, genes for orthologs of the sensor domain of the BA2291 kinase exist in virulence plasmids in this organism, and these proteins, when expressed, inhibit sporulation by converting BA2291 to an apparent phosphatase of the sporulation phosphorelay. Expression of His6-tagged enzyme in Escherichia coli strain BL21(DE3) [Scaramozzino 2008]
Purification in Bacillus anthracis: recombinant His6-tagged BA2291 from Escherichia coli strain BL21(DE3) by nickel affinity chromatography [Scaramozzino 2008]
Names used in Bacillus anthracis: histidine kinase BA1351 [Brunsing 2005]; histidine kinase BA1356 [Brunsing 2005]; histidine kinase BA1478 [Brunsing 2005]; histidine kinase BA2291 [Brunsing 2005]; histidine kinase BA2636 [Brunsing 2005]; histidine kinase BA2644 [Brunsing 2005]; histidine kinase BA3702 [Brunsing 2005]; histidine kinase BA4223 [Brunsing 2005]; histidine kinase BA5029 [Brunsing 2005]; BA2291 [Scaramozzino 2008]; sensor histidine kinase [Scaramozzino 2008]

Protein in Agrobacterium tumefaciens: virA (P07167), virA (P07168) [Leroux 1987]; virA (P10799) [Morel 1989]; virA (P18540), chvG (Q07737) [Goodner 2001, Wood 2001]; virA (P18540) [Rogowsky 1990]; chvG (Q07737) [Charles 1993]; histidine kinase AtBphP1; histidine kinase AtBphP2 [Karniol 2003]; studied in [Wise 2010]; formerly Agrobacterium tumefaciens [Fang 2015]
Natural substrates and products in Agrobacterium tumefaciens: it is proposed that VirA acts as an environmental sensor of plant-derived inducer molecules and transmits this information to the level of vir gene expression [Leroux 1987]; membrane-bound sensor of plant signal molecules [Morel 1989]; ATP + a protein -> ADP + a phosphoprotein (the two-component sensory transduction system chvG/chvI is required for virulence of Agrobacterium tumefaciens) [Charles 1993]; ATP + protein L-histidine -> ADP + protein N-phospho-L-histidine (AtBphP1 contains a typical two-component histidine kinase domain at its C-terminus whose activity is repressed after photoconversion to Pfr) [Karniol 2003]; ATP + protein L-histidine -> ADP + protein N-phospho-L-histidine (AtBphP2 is repressed after photoconversion to Pr) [Karniol 2003]
Substrates and products in Agrobacterium tumefaciens: ATP + VirG-L-histidine -> ADP + VirG-N-phospho-L-histidine [Wise 2010]
Cofactors in Agrobacterium tumefaciens: ATP [Wise 2010]
Activators (+) in Agrobacterium tumefaciens: 2,6-dimethoxyphenol (activation of VirA increases in the absence of enzyme aas 285-293) [Fang 2015]; acetosyringone [Fang 2015]; small molecule inducers (phenols and sugars) are produced at a wound site and activate the enzyme to induce gene transfer processes, VirA serves as the histidine autokinase antenna that phosphorylates VirG as the active transcriptional regulator [Fang 2015]; phenol [Fang 2015]
Function in Agrobacterium tumefaciens: physiological function (the VirA receiver domain is required for efficient vir gene expression, including the transcriptional induction of virG, VirA's receiver domain acts as a recruitment and/or alignment factor that increases the availability of VirG for phosphate transfer from VirA's kinase region to the VirG receiver domain) [Wise 2010]; malfunction (residue 293 plays a central role in the altered structural specificity of the DELTA280-293 truncation, activation of VirA by phenols increases in the absence of enzyme aas 285-293. Mutations in the L domain can rescue null mutants in the R domain. Y293F substitution switches VirA from requiring two separate inputs to an OR gate, responding to both signals separately) [Fang 2015]; basic architecture of VirA/VirG histidine kinase: the membrane-embedded VirA histidine kinase contains four modular domains, and the signal inputs activate the VirG response regulator. The sugar-binding protein ChvE interacts with the periplasmic domain, and phenols interact with the linker domain. The linker is predicted to adopt a GAF fold with the alpha1 helix. The conserved His474 is located in the dimerization domain of the kinase [Fang 2015]; physiological function (Ti plasmid-encoded two-component signaling system, designated VirA and VirG, where VirA serves as the histidine autokinase antenna that phosphorylates VirG as the active transcriptional regulator. Histidine kinase VirA processes multiple small molecule host signals (phenol and sugar) and is essential for pathogenesis of Rhizobium radiobacter. A single residue can switch enzyme VirA from a functional AND logic gate to an OR gate where each of two signals activate independently. Host range preferences among natural strains of Rhizobium radiobacter correlate with these gate logic strategies. VirA, which exists in the inner membrane as a homodimer, is composed of multiple domains assigned as periplasmic (P), linker (L), kinase (K), and receiver (R). Sugar perception requires the P domain, whereas phenols require the L domain, localizing detection of these small molecules to opposite sides of the inner membrane. Importance of the integration node, specifically residue 293, as critical for signaling. In most natural isolates, including the frequently used A6 and C58 strains, the wild-type residue for 293 is tyrosine, but in strains Ag162, AB2/73, and KU12, the residue at 293 is phenylalanine. Strains A6, C58, and KU12 are wide-host-range pathogens, whereas strains Ag162 and AB2/73 show limited host ranges) [Fang 2015]
Localisation in Agrobacterium tumefaciens: membrane [Leroux 1987, Morel 1989, Wise 2010]; inner membrane (a transmembrane protein with a periplasmic domain) [Fang 2015]
Variants in Agrobacterium tumefaciens: removal of the first 280 amino acids of VirA, referred to as VirA(LKR), and further removal of the charged residues VirA(LKR)D280-284, preserves basic wild-type induction in response to acetosyringone. Further truncation to VirA(LKR)D280-293 eliminates induction by acetosyringone while increasing the induction of 2,6-dimethoxyphenol, which lacks the para substituent of acetosyringone. Construction of the truncated construct VirA(LKR)D280-284, amino acid residues 285-293 are randomly mutagenized, and the resulting colonies are probed for altered specificity in a sequential phenol specificity screen [Fang 2015]; Y293F (site-directed mutagenesis, Y293F substitution in full-length VirA changes the phenol perception, mutation VirA(LKR)D280-284,Y293F does not alter phenol specificity nearly to the extent as mutant Y293T, it does increase the activity of virtually all active phenols roughly 30fold above that of VirA(LKR)D280-284. Acetosyringone sensitivity increases in VirAY293F with and without glucose) [Fang 2015]; Y293T (site-directed mutagenesis, Y293T substitution in full-length VirA changes the phenol perception, mutation VirA(LKR)D280-284,Y293T alters phenol specificity of the enzyme) [Fang 2015]
Subunits in Agrobacterium tumefaciens: basic architecture of VirA/VirG histidine kinase: the membrane-embedded VirA histidine kinase contains four modular domains, and the signal inputs activate the VirG response regulator. The sugar-binding protein ChvE interacts with the periplasmic domain, and phenols interact with the linker domain. The linker is predicted to adopt a GAF fold with the alpha1 helix. The conserved His474 is located in the dimerization domain of the kinase [Fang 2015]
Cloning in Agrobacterium tumefaciens: subcloning of the entire vir regulon [Rogowsky 1990]
Application in Agrobacterium tumefaciens: long-range signal transmission through the histidine kinase VirA can be exploited for synthetic signaling circuits [Fang 2015]
Names used in Agrobacterium tumefaciens: limited host range virA protein(LHR virA) [Leroux 1987]; wide host range virA protein (WHR virA) [Leroux 1987, Morel 1989, Goodner 2001, Rogowsky 1990, Wood 2001]; sensor protein chvG [Goodner 2001, Wood 2001, Charles 1993]; AtBphP1 [Karniol 2003]; AtBphP2 [Karniol 2003]; hybrid histidine kinase [Wise 2010]; VirA [Wise 2010, Fang 2015]; histidine autokinase [Fang 2015]

Protein in Brucella abortus: all strains derived from Brucella abortus 544 NalR, XDB1104 strain [Hallez 2007]; studied in [Swartz 2007]; BAB2_0652 (Q2YKK7) [Sycz 2015]
Natural substrates and products in Brucella abortus: ATP + protein L-histidine -> ADP + protein N-phospho-L-histidine [Sycz 2015]; LOVHK is able to phosphotransfer to the central regulator of the GSR system in Brucella, specific interaction with its cognate response regulators [Sycz 2015]
Substrates and products in Brucella abortus: upon illumination in the presence of ATP, the enzyme undergoes autophosphorylation [Swartz 2007]
Cofactors in Brucella abortus: flavin (flavin-containing histidine kinase functions as a photoreceptor, the flavin chromophore, upon illumination, forms a cysteinyl-flavin adduct, which is the signaling state that activates the histidine kinase, regulates Brucella abortus virulence) [Swartz 2007]; ATP [Sycz 2015]; LOV domains are blue-light sensory modules which bind a flavin molecule as cofactor. Activation of LOVHK by blue-light increases the autophosphorylation activity of the HK domain [Sycz 2015]
Metals and ions in Brucella abortus: Mg2+ (required) [Sycz 2015]
Activators (+) in Brucella abortus: light-activated [Swartz 2007]; exposure to light increases the autophosphorylation activity of the enzyme [Sycz 2015]
Inhibitors (-) in Brucella abortus: in the dark, roughly an order of magnitude fewer bacteria survive, a survival rate no better than that of the LOV-HK knockout mutant [Swartz 2007]
Function in Brucella abortus: evolution (Brucella spp. genomes encode a LOV-domain-containing protein that is associated to a PAS (Per, Arnt and Sim) domain plus a HK domain (LOVHK), which belongs to the HWE family) [Sycz 2015]; malfunction (in the absence of LOVHK the expression of the virB operon is downregulated. LOVHK plays a role in the intracellular survival of Brucella, since deletion of this gene in Brucella abortus shows an attenuated phenotype in cell-culture infection assays. PhyR expression is decreased in the lovhk mutant) [Sycz 2015]; LOV domains are blue-light sensory modules which bind a flavin molecule as cofactor [Sycz 2015]; physiological function (LOV histidine kinase positively regulates the general stress response system and affects the virB operon expression in Brucella abortus. The Brucella genome encodes a sensor histidine kinase containing a LOV domain upstream from the kinase, LOVHK, which plays an important role in light-regulated Brucella virulence. The intracellular signaling pathway is initiated by the light sensor LOVHK, which functionally interacts with two response regulators: PhyR and LovR, constituting a functional two-component signal-transduction system. LOVHK contributes to the activation of the general stress response (GSR) system in Brucella via PhyR, the main regulator of the general stress response system, while LovR is proposed to be a phosphate-sink for LOVHK, decreasing its phosphorylation state. LOVHK plays a role in the intracellular survival of Brucella and in defense of stress induced by starvation. LOVHK signaling cascade, overview) [Sycz 2015]
Localisation in Brucella abortus: cytoplasm (is localized at the old pole of the large cell, after division and growth, the small cell acquires PdhS at its old pole, polar localization of PdhS is maintained during a cellular infection by bovine macrophages) [Hallez 2007]
Post-translational modification in Brucella abortus: phosphoprotein (activation of LOVHK by blue-light increases the autophosphorylation activity of the HK domain of the histidine kinase) [Sycz 2015]
Variants in Brucella abortus: deletion of the pdhS in the presence of a rescue copy expressed from pRH232, pRH232 is replaced in the deltapdhS strain only in the presence of another wild-type copy of pdhS through pRH404 [Hallez 2007]; C69A (mutant in LOV-HK knockout background does not return the replication rate to the wild-type level) [Swartz 2007]; insertion-knockout mutant strain by introduction of a kanamycin-resistant cassette into the gene, replication is less than the wild-type strain as early as 4 hours after infection with J774A.1 murine macrophages [Swartz 2007]; construction of a LOVHK knockout mutant [Sycz 2015]
Cloning in Brucella abortus: low-copy plasmid pRH324 expressing Brucella abortus pdhS fused to cfp into Sinorhizobium meliloti or Caulobacter crescentus [Hallez 2007]; gene BAB2_0652, recombinant expression f the enzyme in a two-hybrid system with PdhS in frame with the lambdacl gene, coexpression with gene pdhS, recombinant expression of His-tagged lovhk and hk domains in Escherichia coli strain BL21(DE3) pLysS from pET24a plasmid, coexpression of phyR and lovR. Antibiotic resistance complementation assays with the enzyme in Escherichia coli, overview. Realtime quantitative RT-PCR expression analysis [Sycz 2015]
Purification in Brucella abortus: recombinant His-tagged LOVHK from Escherichia coli strain BL21(DE3) by nickel affinity chromatography [Sycz 2015]
Application in Brucella abortus: PdhS contains an N-terminal multimerization part and a C-terminal histidine kinase part interacting with DivK, PdhS can enhance the phosphorylation of DivK and its subsequent polar localization, the enzyme has essential functions in controlling some aspects of the division process, maybe through the control of CtrA activity, PdhS recognizes a polar structure conserved in several alpha-proteobacteria [Hallez 2007]; a LOV domain at the N-terminus, followed by a PAS domain in the intervening sequence, and a histidine kinase at the C-terminus [Swartz 2007]
Names used in Brucella abortus: histidine kinase [Hallez 2007, Swartz 2007]; PdhS [Hallez 2007]; PleC-DivJ homolog sensor [Hallez 2007]; BA-LOV-histidine kinase (UniProt) [Sycz 2015]; BA-LOV-HK (UniProt) [Sycz 2015]; BAB2_0652 [Sycz 2015]; blue-light-activated histidine kinase (UniProt) [Sycz 2015]; LOV [Sycz 2015]; LOVHK [Sycz 2015]

References:
[Leroux 1987] Leroux, B.; Yanofsky, M.F.; Winans, S.C.; Ward, J.E.; Ziegler, S.F.; Nester, E.W. Characterization of the virA locus of Agrobacterium tumefaciens: a transcriptional regulator and host range determinant (1987), EMBO J., 6, 849-856.
[Morel 1989] Morel, P.; Powell, B.S.; Rogowsky, P.M.; Kado, C.I. Characterization of the virA virulence gene of the nopaline plasmid, pTiC58, of Agrobacterium tumefaciens (1989), Mol. Microbiol., 3, 1237-1246.
[Goodner 2001] Goodner, B.; Hinkle, G.; Gattung, S.; et al. Genome sequence of the plant pathogen and biotechnology agent Agrobacterium tumefaciens C58 (2001), Science, 294, 2323-2328.
[Rogowsky 1990] Rogowsky, P.M.; Powell, B.S.; Shirasu, K.; Lin, T.S.; Morel, P.; Zyprian, E.M.; Steck, T.R.; Kado, C.I. Molecular characterization of the vir regulon of Agrobacterium tumefaciens: complete nucleotide sequence and gene organization of the 28.63-kbp regulon cloned as a single unit (1990), Plasmid, 23, 85-106.
[Wood 2001] Wood, D.W.; Setubal, J.C.; Kaul, R.; et al. The genome of the natural genetic engineer Agrobacterium tumefaciens C58 (2001), Science, 294, 2317-2323.
[Charles 1993] Charles, T.C.; Nester, E.W. A chromosomally encoded two-component sensory transduction system is required for virulence of Agrobacterium tumefaciens (1993), J. Bacteriol., 175, 6614-6625.
[Nierman 2001] Nierman, W.C.; Feldblyum, T.V.; Laub, M.T.; et al. Complete genome sequence of Caulobacter crescentus (2001), Proc. Natl. Acad. Sci. USA, 98, 4136-4141.
[Wu 1999] Wu, J.; Ohta, N.; Zhao, J.L.; Newton, A. A novel bacterial tyrosine kinase essential for cell division and differentiation (1999), Proc. Natl. Acad. Sci. USA, 96, 13068-13073.
[Ohta 2003] Ohta, N.; Newton, A. The core dimerization domains of histidine kinases contain recognition specificity for the cognate response regulator (2003), J. Bacteriol., 185, 4424-4431.
[Brunsing 2005] Brunsing, R.L.; La Clair, C.; Tang, S.; Chiang, C.; Hancock, L.E.; Perego, M.; Hoch, J.A. Characterization of sporulation histidine kinases of Bacillus anthracis (2005), J. Bacteriol., 187, 6972-6981.
[Karniol 2003] Karniol, B.; Vierstra, R.D. The pair of bacteriophytochromes from Agrobacterium tumefaciens are histidine kinases with opposing photobiological properties (2003), Proc. Natl. Acad. Sci. USA, 100, 2807-2812.
[Hallez 2007] Hallez, R.; Mignolet, J.; Van Mullem, V.; Wery, M.; Vandenhaute, J.; Letesson, J.; Jacobs-Wagner, C.; De Bolle, X. The asymmetric distribution of the essential histidine kinase PdhS indicates a differentiation event in Brucella abortus (2007), EMBO J., 26, 1444-1455.
[Swartz 2007] Swartz, T.E.; Tseng, T.; Frederickson, M.A.; Paris, G.; Comerci, D.J.; Rajashekara, G.; Kim, J.; Mudgett, M.B.; Splitter, G.A.; Ugalde, R.A.; Goldbaum, F.A.; Briggs, W.R.; Bogomolni, R.A. Blue-light-activated histidine kinases: Two-component sensors in Bacteria (2007), Science, 317, 1090-1093.
[Scaramozzino 2008] Scaramozzino, F.; White, A.; Perego, M.; Hoch, J.A. A unique GTP dependent sporulation sensor histidine kinase in Bacillus anthracis (2008), J. Bacteriol., 191, 687-692.
[Mueller-Premru 2009] Mueller-Premru, M.; Zidar, N.; Spik, V.C.; Krope, A.; Kikelj, D. Benzoxazine series of histidine kinase inhibitors as potential antimicrobial agents with activity against enterococci (2009), Chemotherapy, 55, 414-417.
[Schaefer 2009] Schaefer, D.; Lam, T.T.; Geiger, T.; Mainiero, M.; Engelmann, S.; Hussain, M.; Bosserhoff, A.; Frosch, M.; Bischoff, M.; Wolz, C.; Reidl, J.; Sinha, B. A point mutation in the sensor histidine kinase SaeS of Staphylococcus aureus strain Newman alters the response to biocide exposure (2009), J. Bacteriol., 191, 7306-7314.
[Wise 2010] Wise, A.A.; Fang, F.; Lin, Y.H.; He, F.; Lynn, D.G.; Binns, A.N. The receiver domain of hybrid histidine kinase VirA: an enhancing factor for vir gene expression in Agrobacterium tumefaciens (2010), J. Bacteriol., 192, 1534-1542.
[Angelastro 2010] Angelastro, P.S.; Sliusarenko, O.; Jacobs-Wagner, C. Polar localization of the CckA histidine kinase and cell cycle periodicity of the essential master regulator CtrA in Caulobacter crescentus (2010), J. Bacteriol., 192, 539-552.
[George Cisar 2009] George Cisar, E.A.; Geisinger, E.; Muir, T.W.; Novick, R.P. Symmetric signalling within asymmetric dimers of the Staphylococcus aureus receptor histidine kinase AgrC (2009), Mol. Microbiol., 74, 44-57.
[Buelow 2010] Buelow, D.R.; Raivio, T.L. Three (and more) component regulatory systems - auxiliary regulators of bacterial histidine kinases (2010), Mol. Microbiol., 75, 547-566.
[Purcell 2010] Purcell, E.B.; McDonald, C.A.; Palfey, B.A.; Crosson, S. An analysis of the solution structure and signaling mechanism of LovK, a sensor histidine kinase integrating light and redox signals (2010), Biochemistry, 49, 6761-6770.
[Fang 2015] Fang, F.; Lin, Y.H.; Pierce, B.D.; Lynn, D.G. A Rhizobium radiobacter histidine kinase can employ both boolean AND and OR logic gates to initiate pathogenesis (2015), ChemBioChem, 16, 2183-2190.
[Kim 2016] Kim, T.; Choi, J.; Lee, S.; Yeo, K.J.; Cheong, H.K.; Kim, K.K. Structural studies on the extracellular domain of sensor histidine kinase YycG from Staphylococcus aureus and its functional implications (2016), J. Mol. Biol., 428, 3074-3089.
[Sycz 2015] Sycz, G.; Carrica, M.C.; Tseng, T.S.; Bogomolni, R.A.; Briggs, W.R.; Goldbaum, F.A.; Paris, G. LOV histidine kinase modulates the general stress response system and affects the virB operon expression in Brucella abortus (2015), PLoS ONE, 10, e0124058.
[Wang 2013b] Wang, L.; Quan, C.; Liu, B.; Wang, J.; Xiong, W.; Zhao, P.; Fan, S. Functional reconstitution of Staphylococcus aureus truncated AgrC histidine kinase in a model membrane system (2013), PLoS ONE, 8, e80400.